TPP regulon
Caldicellulosiruptor saccharolyticus DSM 8903, RegPrecise 3

Biological process: Thiamine biosynthesis
Effector: Thiamine pyrophosphate
Regulator family: RF00059
Regulog: TPP - Thermoanaerobacterales
Regulator type: RNA regulatory element
Size: 7 genes in 1 operons
Method: comparative genomics reconstruction; positions are relative to the first gene's start codon

Regulated operons:
Operon thiS-thiG-thiH-thiF-thiE-thiC-thiD
  Element: TGGTTTTAAGGGGGA... at -296 (score 61.9)
  thiS (Csac_0250): Sulfur carrier protein ThiS
  thiG (Csac_0251): Thiazole biosynthesis protein ThiG
  thiH (Csac_0252): 2-iminoacetate synthase (EC 1.3.99.n2)
  thiF (Csac_0253): Sulfur carrier protein adenylyltransferase ThiF
  thiE (Csac_0254): Thiamin-phosphate pyrophosphorylase (EC 2.5.1.3)
  thiC (Csac_0255): Thiamin biosynthesis protein ThiC
  thiD (ThiD): Phosphomethylpyrimidine kinase (EC 2.7.4.7)
